Possible Homo sapiens genes, matched automatically to the figure's text: WNT3, APC, WNT1, SOST, DKK1, MESD, MICE, LDLR, LRP6, LRP5
Possible Mus musculus genes, matched automatically to the figure's text: Wnt3, Apc, Wnt1, Sost, Dkk1, Mesd, Ldlr, Lrp6, Lrp5

Caption: Function and location of MESD in the WNT signaling pathway (in bone cells)(A) Canonical WNT signaling involves binding of WNT proteins to the frizzled receptor (FZD) and to the co-receptors LRP5 and LRP6. Formation of this complex leads to the inhibition of glycogen synthase kinase 3β (GSK-3β), which phosphorylates β-catenin. Unphosphorylated β-catenin is safeguarded from proteosomal degradation, accumulates, and moves into the nucleus where it triggers lymphoid enhancer factor (LEF)/T cell factor (TCF)-mediated gene transcription. MESD is thought to play a role in the folding of the WNT co-receptors LRP5 and LRP6 and in chaperoning their transit to the cell surface; the C-terminal REDL ER-retention sequence of MESD allows for retrieval from the Golgi.(B and C) Close-up views of aberrant MESD signaling in mice and humans. LRP5/6 do not fold properly in Mesd knockout mice and appear to aggregate in the RER (B). We hypothesize that the mutant MESD proteins described in this report have (residual) chaperone activity to signal LRP5/6 to the cell surface but fail for retrieval from the Golgi since they lack the REDL sequence (C). This leads to disturbed WNT signaling in bone (LRP5) and tooth development (LRP6).(D) Legend of most important protein structures in MESD-related WNT signaling: KDELR receptor, red; wild-type (WT) and mutant MESD proteins with/loss of REDL, blue/green; LRP5/6, gray/green/cyan/orange.
Paper: Biallelic variants in MESD, which encodes a WNT-signaling-related protein, in four new families with recessively inherited osteogenesis imperfecta. Thao T. Tran, et al. HGG Adv. 2021 Oct 14;2(4):100051. PMC8756491, F1
Pathway figure: Biallelic variants in MESD, which encodes a WNT-signaling-related protein, in four new families with recessively inherited osteogenesis imperfecta
